SrlR regulon
Escherichia coli str. K-12 substr. MG1655, RegPrecise 3

Biological process: Sorbitol utilization
Effector: Sorbitol-6-phosphate
Regulator family: DeoR
Regulator locus tag: b2707
Regulog: SrlR - Enterobacteriales
Regulator type: Transcription factor
Regulation mode: repressor
Size: 7 genes in 1 operons
Method: comparative genomics reconstruction; positions are relative to the first gene's start codon

Regulated operons:
Operon srlA-srlE-srlB-srlD-srlM-srlR-gutQ
  Site: AACTTTCA-(13)-ATCTTTCA at -122 (score 9)
  srlA (b2702): PTS system, glucitol/sorbitol-specific IIC component (EC 2.7.1.69)
  srlE (b2703): PTS system, glucitol/sorbitol-specific IIB component and second of two IIC components (EC 2.7.1.69)
  srlB (b2704): PTS system, glucitol/sorbitol-specific IIA component (EC 2.7.1.69)
  srlD (b2705): Sorbitol-6-phosphate 2-dehydrogenase (EC 1.1.1.140)
  srlM (b2706): Glucitol operon activator protein
  srlR (b2707): transcriptional repressor for glucitol operon (DeoR family)
  gutQ (b2708): putative sugar phosphate isomerase
